# The Benzoate:H+ Symporter (BenE) Family (TC 2.A.46)

Transporter Classification Database family. Class 2: Electrochemical Potential-driven Transporters; subclass 2.A: Porters (uniporters, symporters, antiporters). Superfamily: APC Superfamily. 11 transport systems.

2.A.46.1.1  Benzoate permease, BenE of 394 aas and 11 - 13 TMSs (Neidle et al. 1991).
  Example: BenE of Acinetobacter calcoaceticus [Gram-negative bacteria]
  Substrates: benzoate
  Protein: benE (P07775) - Benzoate membrane transport protein - Acinetobacter baylyi (strain ATCC 33305 / BD413 / ADP1) - 11 TMS - Cell membrane / Multi-pass membrane protein
  PMIDs: 1885518, 15514110
  Pfam: PF03594

2.A.46.1.2  BenE homologue of 422 aas.
  Example: BenE of Rodococcus jostii [Actinobacteria]
  Substrates: benzoate
  Protein: Q0S582 - Benzoate membrane transport protein BenE - Rhodococcus sp. (strain RHA1) - 14 TMS

2.A.46.1.3  BenE homologue of 393 aas and 12 TMSs.
  Example: BenE of Kineococcus radiotolerans [Actinobacteria]
  Substrates: benzoate
  Protein: A6WDE3 - Kineococcus radiotolerans

2.A.46.1.4  BenE homologue of 398 aas and 14 TMSs.
  Example: BenE of Cellvibrio gilvus [Actinobacteria]
  Substrates: benzoate
  Protein: F8A1M3 - Benzoate transporter - Cellvibrio gilvus (strain ATCC 13127 / NRRL B-14078) - 14 TMS

2.A.46.1.5  BenE homologue of 398 aas and 14 TMSs
  Example: BenE of Pseudomonas putida [Proteobacteria]
  Substrates: benzoate
  Protein: D5MPH4 - Benzoate transport protein - Pseudomonas putida - 14 TMS

2.A.46.1.6  BenE homologue of 516 aas with 7 - 9 TMSs and a long hydrophiliic N-terminal domain.
  Example: BenE of Frankia sp. Ccl3 [Actinobacteria]
  Substrates: benzoate
  Protein: Q2J7N2 - Benzoate membrane transport protein - Frankia sp. (strain CcI3) - 7 TMS

2.A.46.1.7  BenE homologue of 410 aas and 13 - 14 TMSs.
  Example: BenE of Marinobacter adhaerens [Proteobacteria]
  Substrates: benzoate
  Protein: E4PGB6 - Marinobacter adhaerens

2.A.46.1.8  BenE homologue of 458 aas
  Example: BenE of Marinobacter hydrocarbonclasticus [Proteobacteria]
  Substrates: benzoate
  Protein: H8W9K8 - Uncharacterized protein - Marinobacter hydrocarbonoclasticus ATCC 49840 - 11 TMS

2.A.46.1.9  YdcO (BenE homologue) of 391 aas and 13 putative TMSs.
  Example: YdcO of E. coli
  Substrates: benzoate
  Protein: ydcO (P76103) - Inner membrane protein YdcO - Escherichia coli (strain K12) - 13 TMS - Cell inner membrane / Multi-pass membrane protein

2.A.46.1.10  Benzoate uptake porter of 423 aas and 12 TMSs, BenE (Choudhary et al. 2017).
  Example: BenE of Pseudomonas putida
  Substrates: benzoate
  Protein: Q88I34 - Benzoate transport protein - Pseudomonas putida (strain ATCC 47054 / DSM 6125 / NCIMB 11950 / KT2440) - 12 TMS

2.A.46.1.11  Membrane protein PurT of 471 aas and 14 TMSs. In mammals, the concentrative uptake of ascorbic acid (vitamin C) by members of the NAT family is driven by the Na+ gradient, while the uptake of nucleobases in bacteria is powered by the H+ gradient. The structure of PurC has been determined at 2.80 Å resolution (Weng et al. 2023). PurTCp forms a homodimer, and each protomer has 14 transmembrane segments folded into a transport domain (core domain) and a scaffold domain (gate domain). A purine base is present in the structure and defines the location of the substrate binding site. Functional studies reveal that PurTCp transports purines but not pyrimidines and that purine binding and transport is dependent on the pH. Mutation of a conserved aspartate residue close to the substrate binding site reveals the critical role of this residue in H+-dependent transport of purines. Comparison of the PurTCp structure with transporters of the same structural fold suggests that rigid-body motions of the substrate-binding domain are central for substrate translocation across the membrane (Weng et al. 2023).
  Example: PurT of Colwellia psychrerythraea
  Substrates: 7H-purine, adenosine, guanosine
  Protein: 7TAK_A - A Chain A, Putative membrane protein PurT - Colwellia psychrerythraea - 10 TMS